Pathway figure: Biosynthetic pathways of aminoglycerophospholipids
Paper: Lipid Transport between the Endoplasmic Reticulum and Mitochondria. Vid V. Flis, et al. Cold Spring Harb Perspect Biol. 2013 Jun;5(6):a013235. PMC3660828, F2
Possible Homo sapiens genes, matched automatically to the figure's text: PC, PSD, PEMT, ECT

Caption: Biosynthetic pathways of aminoglycerophospholipids. (A) Biosynthesis of aminoglycerophospholipids in yeast. Formation of PS is accomplished in the ER and catalyzed in a CDP-DAG-dependent reaction by the PS synthase, Pss1p. Decarboxylation of PS yielding PE occurs in mitochondria (via Psd1p) and a Golgi/vacuolar compartment (via Psd2p). Three-step methylation of PE in the ER catalyzed by Cho2p/Pem1p and Opi3p/Pem2p leads to formation of PC with S-adenosine methionine (SAM) as methyl donor. PC and PE can be formed also by the CDP-ethanolamine and CDP-choline branches of the so-called Kennedy pathway making use of exogenous or endogenous choline (Cho) and ethanolamine (Etn), respectively. SL, sphingolipids. (B) Aminoglycerophospholipid biosynthesis in mammalian cells. The major mechanism of PS production in mammals is base exchange with PC (PSS1) and PE (PSS2) as substrates. A major route of PE and PC production are the CDP-ethanolamine and CDP-choline pathways. In mammalian cells, PE can also be produced by decarboxylation of PS. In hepatocytes, a single methyltransferase catalyzes methylation of PE to PC. (C) The Land’s cycle describes a sequence of deacylation and reacylation. PE and PC are converted to lyso-PE and lyso-PC and vice versa.
